TP53 (part 1 of 4)
Organism: Homo sapiens
Identifier: P04637
Protein name: Cellular tumor antigen p53

Regulation collected from pathway and interaction resources:
ATM (Serine-protein kinase ATM) activates (majority of sources) or inhibits TP53 [ACSN, BEL-Large-Corpus, BioGRID, Cui2007, HINT, HPRD, HPRD-phos, InnateDB, KEGG, Macrophage, NCI-PID, NetworKIN, PhosphoPoint, PhosphoSite, REACH, RLIMS-P, Reactome, SIGNOR, SPIKE, Sparser, Wang, iPTMnet, phosphoELM; PMID 15024084, 15140942, 18855897, 20506250, 21614932, 9733514, 9733515, 9843217, 12645530, 14744854, 16221684, 20123963, 23525106, 23907539, 24469230, 27559048, 28654064, 10608806, 10713094, 10744722, 11459832, 15064416, 15159397, 15632067, 15713674, 15790808, 17409407, 19965871, 20010693, 21383020, 23890999, 25086746, 30089259, 37756394, 10673501, 11551930, 11709713, 11780126, 11875057, 9765199, 16858402, 17157788, 10446957, 10801407, 10864201, 11483158, 12064478, 12091386, 12111733, 12242661, 12548019, 15254178, 15489221, 16552184, 16729035, 16906133, 17570479, 9372954, 9407038, 10611322, 10656682, 10723129, 10958792, 11096068, 11121242, 11313957, 11314044, 11546806, 11711532, 11865061, 12049739, 12071847, 12080066, 12082529, 12151394, 12324477, 12393500, 12511424, 12518062, 12519769, 12519780, 12588868, 12606585, 12637545, 12702572, 12771937, 12776195, 12890678, 12939400, 14712210, 14871840, 14871926, 14968111, 15029243, 15048074, 15077171, 15078887, 15155458, 15178764, 15181149, 15226429, 15258567, 15310764, 15361830, 15456784, 15489892, 15533933, 15665826, 15758953, 15775976, 15782130, 15794754, 16223874, 16288207, 16293623, 16322229, 16436515, 16478990, 16489034, 16501611, 16636671, 16648554, 16783362, 16818505, 16916644, 16949371, 17108107, 17234789, 17371838, 17456577, 17486112, 17535811, 17596534, 17609585, 17616578, 17668048, 17712528, 17855337, 17976513, 18032786, 18045533, 18056442, 18272544, 18289945, 18332866, 18339864, 18345031, 18381438, 18406507, 18431490, 18449195, 18490454, 18604166, 18614045, 18715874, 18765533, 18785202, 18818083, 18985806, 19085961, 19251701, 19266268, 19303885, 19828454, 19907922, 19934315, 19962312, 20005840, 20026654, 20080565, 20353948, 20372057, 20637859, 20663147, 20711232, 20810927, 20931131, 21317290, 21317932, 21423215, 21441950, 21465263, 21532626, 22002314, 22037398, 22055193, 22975381, 23148227, 23150668, 23184057, 23678107, 23982736, 24038750, 24608431, 24711418, 24820418, 24958101, 25043304, 25088203, 25202122, 25301947, 25651062, 25860929, 26104798, 26337656, 26620371, 26673821, 26675349, 26700820, 27183917, 27630139, 27810895, 28118604, 28153791, 28356518, 28903382, 28915641, 30361254, 31940492, 31968249, 32001619, 32061892, 33520371, 33687951, 33692124, 33761896, 33982778, 34103468, 34107253, 34282274, 34496248, 34523970, 34711610, 9363941, 9925639, 10196661, 10436023, 10467728, 10485486, 10500142, 10528155, 10570149, 10656992, 10714958, 10771484, 11173129, 11240259, 11591448, 11672523, 11927276, 12767922, 12927814, 12957542, 14643431, 14729946, 14752509, 14757188, 15177039, 15177184, 15178448, 15212693, 15279774, 15279786, 15279808, 15585169, 15700044, 15725625, 15865937, 16319535, 16390936, 16893723, 16914171, 16997395, 17118344, 17174997, 17241873, 17257427, 17292432, 17512070, 17575952, 17967874, 18353733, 18511169, 18560558, 18672098, 18674635, 18681908, 18697815, 18794113, 18802408, 19056039, 19062161, 19071090, 19375142, 19409520, 19482562, 19535302, 19536869, 19544417, 19625493, 19649319, 19656744, 19657808, 19705844, 19717643, 19744477, 19788889, 19923893, 19929178, 20081365, 20111719, 20145032, 20159032, 20183804, 20206688, 20226664, 20529673, 20730097, 20860841, 20934435, 20976220, 21130744, 21187893, 21188172, 21222199, 21258400, 21315088, 21329876, 21404020, 21415014, 21440540, 21460853, 21480565, 21593792, 21614094, 21701263, 21720806, 21748595, 21859827, 21945951, 21994612, 22022355, 22028490, 22084686, 22123233, 22179422, 22198295, 22201816, 22213803, 22227014, 22375140, 22420423, 22435726, 22444248, 22559321, 22577550, 22615843, 22627294, 22649771, 22726545, 22743550, 22778557, 22797063, 22891162, 23017582, 23091651, 23168260, 23296650, 23358251, 23380594, 23418564, 23532176, 23533526, 23549171, 23577291, 23705030, 23708100, 23824039, 23892398, 23906020, 24057508, 24078877, 24078903, 24086335, 24212651, 24349352, 24358288, 24358900, 24376853, 24380814, 24394915, 24395704, 24503238, 24505404, 24559687, 24561200, 24704793, 24792911, 24810057, 24877058, 24886358, 25009785, 25119968, 25201202, 25247188, 25433195, 25512053, 25691451, 25788262, 25823026, 25865756, 25867001, 25954303, 26042776, 26056062, 26093282, 26113041, 26244501, 26261212, 26438152, 26633535, 26733491, 26823956, 26824362, 26928046, 26928575, 26965143, 26984736, 26998525, 27030982, 27063514, 27108928, 27177180, 27258263, 27389279, 27462439, 27511909, 27602502, 27917193, 27940348, 27975169, 27983949, 28011258, 28051100, 28102346, 28126523, 28140789, 28143445, 28145533, 28182994, 28208785, 28259974, 28340339, 28468838, 28477117, 28667294, 28800073, 28842590, 28937603, 29048667, 29147215, 29170437, 29238697, 29290977, 29301278, 29334356, 29344296, 29483219, 29558908, 29683489, 29774100, 29872395, 29890668, 29904102, 29963241, 30142917, 30473536, 30538965, 30813936, 31296660, 31511540, 31519161, 31618955, 31635420, 31665364, 31699974, 31754340, 31825845, 32005289, 32127026, 32157166, 32257107, 32532965, 32560563, 32566256, 32660118, 32722796, 33083021, 33255251, 33322746, 33627125, 33663596, 33716206, 33737606, 33855023, 33924934, 34072593, 9561848, 9885574, 17525332, 16713569]
MDM2 (E3 ubiquitin-protein ligase Mdm2) inhibits (majority of sources) or activates TP53 [BEL-Large-Corpus, BioGRID, Cui2007, DIP, HINT, HPRD, HPRD-phos, InnateDB, IntAct, KEGG, KEGG-MEDICUS, Lit-BM-17, REACH, SIGNOR, SPIKE, Wang; PMID 10202144, 10347217, 10438849, 10488081, 10570149, 10640350, 10681559, 10889512, 10980696, 11094089, 11351297, 11431470, 11572869, 11597128, 11697899, 11709713, 11713288, 11744695, 12381304, 12552135, 12612087, 12944468, 14499615, 15058298, 15122315, 15313915, 15358376, 15550400, 15604276, 1614537, 16152627, 16159876, 16215989, 16414131, 16579792, 16595680, 16624812, 16857591, 16866370, 16964247, 17363365, 17369817, 18061646, 18234963, 18511169, 18981217, 19071110, 19081178, 19160491, 19188367, 19223463, 19536869, 19568783, 19705844, 19857530, 19941302, 20591651, 20657550, 20660730, 20662736, 21071676, 21465263, 21478269, 21584881, 21726810, 21750659, 21986495, 22262183, 22318540, 22487680, 22524527, 22588298, 22920093, 22991965, 23609977, 23802716, 24314634, 24621507, 24643130, 25277184, 25312347, 25739118, 25954860, 26475964, 27308622, 27543608, 27893708, 27905468, 28542145, 29487367, 29670376, 30005830, 30109812, 30464405, 30679555, 31177307, 31652301, 31968249, 32066565, 32427887, 32528731, 32894144, 33020477, 33061576, 33650658, 33765973, 34562520, 34992144, 35371302, 37454155, 7686617, 7689721, 8058315, 8875929, 888800001158, 9223638, 9824166, 10321734, 10608892, 11070080, 11223036, 11278372, 12529318, 16432196, 17080083, 17438265, 17470788, 18172499, 18316739, 19234109, 19255450, 20173098, 21857681, 24207125, 24667498, 7926727, 9529249, 10196247, 10435614, 10561590, 10562557, 10706102, 10722742, 10734067, 10766163, 10781812, 11046142, 11178989, 11284721, 11285227, 11486026, 11713287, 11925449, 12426395, 12690203, 12915590, 14517261, 14596917, 14671306, 14704432, 14741215, 15001357, 15013777, 15144954, 15154850, 15242646, 15247280, 15280377, 15469934, 15558054, 15577914, 15824742, 15848166, 15908921, 15933712, 15950904, 16173922, 16212962, 16338390, 16678796, 16751805, 16845383, 16870621, 17139261, 17159902, 17234751, 17268548, 17290220, 17301054, 17302414, 17310983, 17347673, 17525743, 17666403, 17848574, 17875722, 17989425, 18264029, 18309296, 18467333, 18485870, 18665269, 19042971, 19098711, 19166840, 19303885, 19305137, 19357310, 19411066, 19483087, 19597489, 19656744, 19805293, 19816404, 20124408, 20174603, 20235143, 20484049, 20588255, 20591429, 20639885, 20694676, 20705607, 20708156, 20837658, 20847049, 21060154, 21075307, 21084285, 21084564, 21088494, 21132010, 21170087, 21471462, 21572037, 21887275, 21965653, 22032989, 22085928, 22103682, 22124327, 22157679, 22301280, 22331460, 22444248, 22474335, 22510990, 22575647, 22653443, 22659184, 22745160, 22807444, 22819825, 22916255, 22975381, 23134341, 23150668, 23252402, 23370271, 23572512, 23671280, 23776060, 23826318, 23897459, 24127580, 24240685, 24413661, 24488098, 24567357, 24659749, 24842904, 24980433, 25103245, 25313037, 25362358, 25384516, 25464845, 25543083, 25624478, 25637791, 26001071, 26238070, 26578655, 26720344, 26883110, 27106262, 27215386, 27249653, 27811966, 27856536, 28082682, 28362432, 28394340, 28553961, 28605833, 29121928, 29269425, 29524278, 29549180, 29997244, 30097011, 30244831, 30832340, 30879903, 31066983, 31092600, 31796886, 31903119, 32807901, 32904724, 33503543, 33579943, 33961781, 34408321, 34591612, 34591642, 34650049, 35025136, 35044719, 35165289, 35674210, 35992795, 36865087, 9131587, 9271120, 9363941, 9450543, 17110336, 12842086, 12867035, 17879958, 17936559, 18451149, 18815136, 9278461, 19901969, 21988832, 25241761, 35512704, 10827196, 11384992, 11562347, 11714701, 11839577, 12167711, 12208736, 12620407, 12897156, 14559824, 14612427, 14702041, 15053879, 15064742, 15094782, 15210108, 15295102, 15308643, 15542844, 16023600, 16055726, 16107876, 16861890, 16905769, 17056014, 17098746, 17116689, 17297477, 17318220, 17380154, 17426254, 17591690, 17616658, 17908790, 18223694, 18332869, 18541670, 18566590, 18604177, 18813780, 19033382, 19106616, 19332559, 19411846, 19590512, 19837670, 20080206, 20234175, 20395212, 20542919, 20570896, 20659896, 20959462, 21098709, 21149449, 21261729, 21268072, 21316347, 21317885, 21454483, 21561866, 21925390, 22083959, 22084066, 22227409, 22266850, 22266868, 22374672, 22389628, 22391559, 22411991, 22525275, 22737255, 22912717, 22914926, 22948151, 23169665, 23201157, 23246961, 23261415, 23318437, 23402884, 23443559, 23483203, 23728348, 23776465, 23880345, 23946421, 24200963, 24361594, 24462112, 24926618, 24998844, 25156994, 25168242, 25283148, 25417702, 25512388, 25609649, 26186194, 26203195, 26350565, 26540344, 26556313, 26673821, 26876197, 26882543, 26908445, 27031960, 27129163, 27282385, 27336364, 27462439, 27807478, 28223335, 9582019, 9724739, 17371838, 22649771, 27888811, 33505918, 10935507, 22337874, 23150757, 11331603, 19579266, 16713569]
CHEK2 (Serine/threonine-protein kinase Chk2) activates (majority of sources) or inhibits TP53 [ACSN, BioGRID, Cui2007, HINT, HPRD, IntAct, KEGG, NCI-PID, PhosphoNetworks, PhosphoPoint, PhosphoSite, REACH, RLIMS-P, Reactome, SIGNOR, SPIKE, Sparser, Wang, dbPTM, iPTMnet, phosphoELM; PMID 15024084, 15140942, 15459660, 15810020, 17464182, 18566216, 19788416, 10710310, 12810724, 18833288, 10673501, 12897801, 15862297, 17157788, 10724175, 10801407, 11551930, 11709713, 11875057, 12111733, 12242661, 12548019, 15254178, 15489221, 17339337, 10656682, 10673500, 11063934, 11173129, 11223026, 11728459, 12052256, 12957542, 15279785, 15279786, 15467443, 15659650, 15700044, 16893723, 17118344, 18614044, 18725978, 18778462, 18802408, 18812180, 19373929, 19473886, 19544417, 19923893, 19929178, 19933256, 20081365, 20096447, 20183804, 20514219, 20526329, 20651945, 20860841, 20950777, 21187893, 21197464, 21526939, 21593792, 21625617, 22420423, 22649771, 22778557, 22797063, 22891162, 23144912, 23316480, 23351141, 23470866, 23675047, 23843721, 23892398, 24358900, 24553354, 24561200, 24726884, 25174607, 25247188, 25372714, 25404613, 25545885, 25823026, 26042776, 26384650, 26610585, 26733491, 27258263, 28038466, 28140789, 29761796, 29805302, 29963241, 30534074, 32257107, 32518522, 32660118, 33322746, 33431809, 33514736, 33855023, 33924934, 34072430, 34440406, 12781359, 18319725, 9733514, 9733515, 9843217, 10570149, 11447225, 20041275]
TP53 (Cellular tumor antigen p53) activates TP53 [BioGRID, DIP, HINT, HPRD, IntAct, Lit-BM-17, NetPath, SPIKE; PMID 18414054, 24037342, 24374182, 30503669, 36358651, 11254385, 16461914, 17620598, 18087040, 19667193, 20004160, 20159469, 20364130, 21178074, 22972749, 10876243, 11713287, 11877378, 11948396, 12110597, 14534297, 14580323, 14759370, 14985081, 1505019, 15542844, 15674341, 15703170, 15950904, 16009130, 16793544, 16905097, 17015838, 17327663, 17612295, 18076077, 18650397, 18996393, 19339993, 19515728, 20142040, 20235143, 21231916, 21457718, 21522129, 21525412, 21933903, 22439615, 22653443, 23630318, 23836939, 23863845, 24100332, 25402006, 26378745, 26636255, 27267810, 27338200, 27551077, 29549180, 29652801, 29702446, 30057026, 31182485, 31314496, 31633398, 31990523, 32506656, 33357454, 33631672, 34862374, 35417717, 35789183, 36197521, 36352191, 36407959, 36561072, 36650277, 36714865, 37018419, 37140445, 37657082, 38068946, 7773777, 7796267, 8023157, 8023159, 9321402, 10415337, 11080164, 11748221, 11842245, 11950834, 12198151, 12419336, 14519663, 15383276, 8816502, 8921390, 9628871, 16291740, 21988832, 35512704, 17332328, 19011633, 20080206, 21084564, 22522597, 22819825, 25609649, 27462439, 8035799, 12732139, 18431400]
DYRK2 (Dual specificity tyrosine-phosphorylation-regulated kinase 2) activates TP53 [HPRD, NCI-PID, PhosphoSite, REACH, RLIMS-P, Reactome, SIGNOR, SPIKE, Sparser, Wang, iPTMnet, phosphoELM; PMID 10581258, 11030628, 11101524, 11495913, 11740489, 11780126, 12093737, 12427754, 12676607, 12902982, 12907596, 14749479, 15322239, 15381073, 15471885, 15489221, 15526030, 15657359, 15706352, 15750624, 15843377, 15870257, 15897882, 16219768, 16247456, 16377624, 16601678, 16717128, 16738336, 16793543, 17105820, 17107963, 17210684, 17332358, 17349958, 17349959, 17380123, 17567906, 17591690, 17891183, 18056705, 18160537, 18216278, 18536714, 18560558, 19465479, 19828042, 19857493, 19861417, 19882354, 19965871, 20018442, 20024960, 20123963, 20171273, 20514025, 20610713, 20673369, 20696760, 20811699, 20935676, 20962272, 21057547, 21383696, 21394211, 21642861, 21660965, 21765463, 21765464, 22525275, 22797063, 22878263, 23149944, 23420876, 24145406, 24196445, 24379358, 24899407, 25778922, 25915850, 25944899, 26029824, 26113041, 26236013, 26578795, 27034505, 27208501, 28060750, 29296831, 32083004, 33443163, 33572115, 33872315, 33906076, 34103685, 34216619, 17906639, 18599021, 21258400, 24810057, 24901999, 25603354, 26087959, 26341817, 26804244, 31428617, 32213959, 32462403, 33376136, 17386256]
ATR (Serine/threonine-protein kinase ATR) activates (majority of sources) or inhibits TP53 [ACSN, BioGRID, Cui2007, HINT, HPRD, HPRD-phos, KEGG, NCI-PID, PhosphoPoint, PhosphoSite, REACH, RLIMS-P, SIGNOR, SPIKE, Sparser, Wang, iPTMnet, phosphoELM; PMID 15024084, 15140942, 9733514, 9733515, 9843217, 10435622, 16293623, 10608806, 11459832, 15082766, 15159397, 15775976, 20798688, 10673501, 10747897, 10951572, 11551930, 11709713, 11883897, 9765199, 10446957, 10606744, 10801407, 11483158, 11875057, 12091386, 12111733, 12242661, 12548019, 15254178, 15489221, 10196661, 10485486, 10570149, 10597277, 10767629, 11711532, 11865061, 12401524, 15226429, 15279786, 15585169, 15865930, 15922368, 16390936, 16515730, 17118344, 17174997, 17241873, 17976513, 18697815, 19056039, 19625493, 19923893, 19929178, 20183804, 20413215, 20860841, 21415014, 21480565, 21593792, 21748595, 22084686, 22174788, 22778941, 22797063, 22807682, 23311997, 23380594, 23665931, 23887651, 23892398, 24395704, 24503238, 24877058, 24947324, 25201202, 25956861, 26093282, 26144601, 26823956, 26928046, 26965143, 27283761, 27286446, 28468838, 28667294, 28705091, 28937603, 29170437, 29213352, 29483219, 29904102, 29963241, 31296660, 31388677, 31511540, 32532965, 32660118, 33924934, 34072593, 34226520, 9363941, 9925639, 17272272, 17145710]
EP300 (Histone acetyltransferase p300) activates (majority of sources) or inhibits TP53 [ACSN, BioGRID, Cui2007, DIP, HINT, HPRD, HPRD-phos, InnateDB, IntAct, KEGG-MEDICUS, Lit-BM-17, MPPI, SIGNOR, SPIKE, Wang, iPTMnet; PMID 11804596, 12660246, 19407812, 19788416, 12162806, 12724314, 15337767, 16024799, 17438265, 18391200, 18612383, 21471221, 37156774, 9288740, 11070080, 19217391, 19234109, 25651062, 26302407, 10490106, 10518217, 10706102, 11433299, 11782467, 11907332, 12499368, 12501250, 12690203, 14612423, 14759370, 15186775, 15509808, 15542844, 15558054, 15664194, 15965232, 16135789, 16543236, 16611888, 16782091, 17189186, 17452980, 17906639, 18485870, 19218448, 19339993, 19805293, 23307557, 23329847, 23796514, 23870121, 24821727, 25288747, 25753752, 26625199, 28757384, 31314496, 9194564, 9194565, 9652736, 9744860, 9809062, 9891054, 19608861, 10942770, 16438982, 21187340, 23148227, 23010591, 11359905, 15295102, 16537920, 16678111, 16928824, 16959611, 17977830, 18243116, 20234175, 22013068, 22074660, 22266186, 22731250, 23402884, 23728348, 23880760, 25156994, 25867071, 26229107, 27818144, 10648616, 25545885, 18931695, 20094059, 16713569]
HIPK2 (Homeodomain-interacting protein kinase 2) activates TP53 [BioGRID, HINT, HPRD, HPRD-phos, IntAct, Lit-BM-17, NCI-PID, PhosphoPoint, PhosphoSite, REACH, RLIMS-P, SIGNOR, SPIKE, Sparser, Wang, iPTMnet, phosphoELM; PMID 11925430, 22110707, 11740489, 15896780, 16212962, 17349959, 21057547, 25961923, 34133717, 11780126, 11875057, 16729035, 25313037, 12927814, 15865933, 16601678, 17203463, 17210684, 17332358, 17906639, 18670638, 18981727, 19128456, 19714248, 19731416, 19828042, 19929178, 19946469, 20171273, 20418953, 20508833, 20849851, 21192925, 21258400, 21855806, 22545114, 22889244, 22935610, 23091802, 23169233, 23293771, 23316480, 23536002, 23700162, 23703384, 23717325, 23814485, 23826318, 23945296, 24076654, 24145406, 24211575, 24810057, 24829283, 25210797, 25282590, 25364713, 25603354, 25630557, 26113041, 26425652, 26928575, 26942128, 27019364, 27308326, 27308327, 27542736, 27689990, 27787517, 27901482, 28107201, 28122345, 28893313, 30323167, 30520728, 30890658, 30925722, 31066587, 33591310, 33681231, 33842469, 16713569]
MAPK9 (Mitogen-activated protein kinase 9) activates TP53 [Cui2007, HINT, HPRD, InnateDB, NCI-PID, PhosphoPoint, PhosphoSite, REACH, RLIMS-P, SIGNOR, SPIKE, Sparser, Wang, iPTMnet, phosphoELM; PMID 11283254, 12384512, 9393873, 10202145, 10570149, 10673500, 10706102, 10710310, 11175334, 11397945, 11423984, 11447225, 11526498, 11551930, 11583595, 11850826, 11861384, 11896572, 11896587, 12356735, 12384533, 12756247, 12810724, 12861053, 12955074, 12959929, 12969974, 14517211, 14527925, 14612532, 14665630, 15064747, 15140942, 15254178, 15269203, 15629715, 15671037, 15963507, 16731759, 16818520, 17121812, 17135248, 17245430, 17353187, 17363488, 17698850, 17967874, 18669630, 18778462, 20009884, 20041275, 21148320, 21454683, 21832239, 22030623, 22285752, 22728651, 23798621, 24657168, 25431954, 26158765, 28673515, 33514736, 10581258, 11078726, 17525747, 18931691, 19147541, 27147566, 29234486, 16713569]
MDM4 (Protein Mdm4) inhibits TP53 [BioGRID, DIP, HINT, HPRD, IntAct, KEGG, Lit-BM-17, REACH, SIGNOR, SPIKE, Sparser, Wang; PMID 10075736, 18677113, 19075013, 26148237, 28487147, 29023092, 30045945, 11223036, 17080083, 19255450, 24667498, 10629057, 12393902, 15604276, 15916963, 17301054, 17875722, 18485870, 19305137, 19521340, 20174603, 20515689, 20705607, 21075307, 21088494, 21965653, 22266850, 22745160, 22807444, 23028042, 23671280, 24127580, 24659749, 25464845, 25825738, 25961923, 26812210, 27114532, 27249653, 30832340, 31066983, 33961781, 35674210, 9226370, 11528400, 17110929, 8895579, 35512704, 10608892, 10827196, 12370303, 12874296, 16024788, 16227609, 20724842, 21925390, 22374672, 23946421, 24445145, 25609649, 26186194, 26876197, 24177747, 27019364, 28035068, 32706867, 12963717, 16713569]
PRKDC (DNA-dependent protein kinase catalytic subunit) activates TP53 [BioGRID, Cui2007, HINT, HPRD, HPRD-phos, KEGG, NetworKIN, PhosphoPoint, PhosphoSite, REACH, RLIMS-P, SIGNOR, SPIKE, Sparser, Wang, iPTMnet, phosphoELM; PMID 15355354, 19918261, 35474131, 10601022, 10608806, 10713094, 12756247, 25362358, 9363941, 9679063, 9744860, 10673501, 10747897, 10951572, 11551930, 11709713, 11883897, 9765199, 10470151, 10446957, 10606744, 10801407, 11483158, 11875057, 12064478, 12091386, 12111733, 12242661, 12548019, 15254178, 15489221, 16552184, 17570479, 7862459, 9372954, 11042698, 10196661, 10358069, 15177184, 15381073, 16397295, 22355272, 22444248, 22504299, 22726545, 24503238, 24657168, 24886358, 25168287, 25937999, 27130668, 28102346, 28145533, 32660118, 33924934, 8502477, 9561848, 9885574, 19398950, 16713569, 12959929]
CHEK1 (Serine/threonine-protein kinase Chk1) activates TP53 [ACSN, Cui2007, HINT, HPRD, HPRD-phos, KEGG, KEGG-MEDICUS, NCI-PID, PhosphoPoint, PhosphoSite, REACH, RLIMS-P, Reactome, SIGNOR, SPIKE, Sparser, Wang, iPTMnet, phosphoELM; PMID 15024084, 15140942, 15459660, 15798197, 17102137, 17116885, 17296725, 17384638, 17582221, 18677104, 19788416, 19793801, 10673501, 12756247, 16511572, 16990795, 11551930, 11709713, 9765199, 11896572, 10801407, 11223026, 15279786, 15467443, 15659650, 15865930, 16893723, 17118344, 17339337, 18778462, 19473886, 19929178, 19933256, 20413215, 20526329, 20860841, 20950777, 21197464, 21593792, 21748595, 22891162, 23296650, 23852422, 23892398, 25545885, 25823026, 26384650, 27286446, 28140789, 29963241, 32660118, 33924934, 12781359, 12897801, 18319725, 16713569]
NEK2 (Serine/threonine-protein kinase Nek2) inhibits TP53 [PhosphoSite, REACH, SIGNOR, Sparser; PMID 10644693, 10656795, 11078726, 11300786, 11687964, 11875057, 12021785, 12397361, 12397362, 12860987, 1406679, 14640983, 14702041, 15619621, 16037820, 16227590, 16552184, 16674116, 16784539, 17906639, 17942552, 18521083, 18769132, 20562916, 20661218, 20808790, 20815410, 22011578, 22547687, 23201157, 25691063, 26588988, 30266789, 33568520, 33568778, 33649292, 34798143, 7596441, 8327466, 9254608, 32907622]
AURKA (Aurora kinase A) inhibits (majority of sources) or activates TP53 [HINT, HPRD, Lit-BM-17, NCI-PID, PhosphoPoint, PhosphoSite, REACH, RLIMS-P, SIGNOR, SPIKE, Sparser, Wang, dbPTM, iPTMnet, phosphoELM; PMID 12198151, 14702041, 23201157, 10884347, 12064478, 15469940, 16552184, 1956339, 92065884, 26186194, 15749021, 16441230, 17999753, 18974145, 21502403, 22015590, 22350019, 22396649, 22864622, 23565200, 24089029, 24173284, 25217103, 25333414, 25398437, 25634113, 25848977, 27933271, 28043820, 29455673, 30266789, 31647033, 32606370, 32851091, 33072328, 33451333, 17259342, 16713569, 17287340, 19413330]
CREBBP (Histone lysine acetyltransferase CREBBP) activates TP53 [ACSN, BioGRID, HINT, HPRD, IntAct, KEGG, Lit-BM-17, MPPI, SIGNOR, SPIKE, Wang; PMID 15279786, 17303408, 17660363, 18590585, 19788416, 20144767, 7575488, 10473588, 15632413, 19166313, 19220000, 21390126, 26976603, 27618436, 10196247, 10551785, 10823891, 10848610, 11782467, 12154097, 12426395, 14722092, 14759370, 18485870, 18753379, 19234109, 19357310, 19805293, 19880525, 25451029, 28630323, 9194564, 9288775, 25314079, 16537920, 17434128, 22084066, 10648616, 25545885, 16713569]
UBE2I (SUMO-conjugating enzyme UBC9) acts on TP53 [ACSN, BioGRID, DIP, HINT, HPRD, IntAct, Lit-BM-17, SPIKE; PMID 10721693, 10722742, 12820959, 15147722, 15169778, 15340381, 18006823, 19440234, 19459846, 11853669, 15327968, 23202365, 8921390, 10380882, 10562557, 10788439, 10961991, 12565873, 16122737, 16442531, 17060459, 17709345, 19684601, 23772552, 28784659, 30217970, 31467278, 32780723, 9514881, 18624398, 21829513, 22214662, 16713569]
MAPK14 (Mitogen-activated protein kinase 14) activates TP53 [ACSN, BEL-Large-Corpus, BioGRID, HINT, HPRD, HPRD-phos, InnateDB, KEGG, Lit-BM-17, NCI-PID, PhosphoPoint, PhosphoSite, RLIMS-P, SIGNOR, Sparser, Wang, iPTMnet, phosphoELM; PMID 11274345, 15140942, 15187187, 16393692, 19436832, 20506250, 21614932, 21050851, 10581258, 15642743, 20213747, 21675959, 10348343, 10747897, 10884347, 19413330, 1088347, 16083285, 16552184, 9315650, 17172861, 10212189, 10781582, 11078726, 11258706, 11283254, 15657900, 17535811, 17906639, 22975381, 24818748, 25789565]
UBE3A (Ubiquitin-protein ligase E3A) inhibits TP53 [BioGRID, HINT, HPRD, IntAct, Lit-BM-17, SIGNOR, SPIKE, Wang; PMID 10438818, 16493710, 1661671, 17121805, 31002735, 31971989, 7708685, 8221889, 8380895, 8393140, 11027293, 12620801, 15001357, 19364824, 23040663, 26789255, 29263404, 31492752, 35025136, 35045253, 38418456, 7724550, 8090726, 9450543, 9688277, 9143503, 9369221, 17131388, 18193166, 9497376, 16713569]
CDK5 (Cyclin-dependent kinase 5) activates TP53 [HPRD, HPRD-phos, PhosphoPoint, PhosphoSite, REACH, RLIMS-P, SIGNOR, Sparser, Wang, dbPTM, iPTMnet, phosphoELM; PMID 10884347, 11483158, 12064478, 17287340, 19413330, 19664995, 11709713, 14702041, 16552184, 92065884, 9372954, 17117479, 17591690, 21600237, 26146988, 30254375, 31506563, 32655987, 33396266, 34925334, 10570149, 11554766, 11740489, 11780126, 15701641, 15866171, 16377624, 17108107, 17967874, 21317932]
DAPK1 (Death-associated protein kinase 1) activates TP53 [HPRD, PhosphoSite, REACH, SIGNOR, Sparser, Wang, iPTMnet, phosphoELM; PMID 10801407, 12111733, 15254178, 15489221, 17339337, 10606744, 10673501, 10733583, 10734067, 11244509, 11258706, 11707453, 11883897, 12091386, 15355354, 15542844, 17977830, 18246126, 20851891, 20959462, 21386980, 22112863, 22815859, 25584963, 26742101, 27753536, 32266931, 34168813, 25229255, 26626260]
USP7 (Ubiquitin C-terminal hydrolase 7) activates TP53 [BioGRID, DIP, ELM, HINT, HPRD, IntAct, KEGG-MEDICUS, LMPID, Lit-BM-17, SIGNOR, SPIKE, Wang; PMID 35538032, 16402859, 16474402, 22056774, 20816748, 11923872, 15916963, 16845383, 17268548, 17525743, 21170034, 22653443, 23388826, 26238070, 30651545, 31492752, 31647545, 34591612, 36243803, 17380154, 21845734, 22084066, 23382381, 24462112, 25283148, 26460617, 16082221, 18375498, 19918835, 16713569]
CSNK2A1 (Casein kinase II subunit alpha) activates (majority of sources) or inhibits TP53 [HINT, HPRD, HPRD-phos, IntAct, Lit-BM-17, PhosphoPoint, PhosphoSite, RLIMS-P, SIGNOR, Wang, iPTMnet, phosphoELM; PMID 12393879, 12628923, 15358769, 22975381, 35271311, 10348343, 10747897, 10884347, 10951572, 11709713, 11883897, 19413330, 25241761, 10606744, 10673501, 1088347, 11551930, 16083285, 16552184, 9315650, 23443559, 24725084, 11285227, 16964247, 21127074, 33745968, 7936649]
CDK9 (Cyclin-dependent kinase 9) activates TP53 [BioGRID, HINT, HPRD, HPRD-phos, PhosphoPoint, PhosphoSite, REACH, RLIMS-P, SIGNOR, Sparser, Wang, iPTMnet, phosphoELM; PMID 17942552, 16741955, 10348343, 10747897, 10884347, 12064478, 17287340, 19413330, 19664995, 16552184, 1088347, 11483158, 11709713, 14702041, 16083285, 92065884, 9315650, 9372954, 23603988, 24173284, 24202322, 24283650, 24286312]
CDK2 (Cyclin-dependent kinase 2) activates TP53 [HINT, HPRD, HPRD-phos, Lit-BM-17, NetworKIN, PhosphoPoint, PhosphoSite, REACH, RLIMS-P, SIGNOR, Sparser, Wang, iPTMnet, phosphoELM; PMID 10884347, 19556892, 10348343, 10747897, 12064478, 17287340, 19413330, 19664995, 1088347, 14702041, 16083285, 16552184, 17570479, 92065884, 9315650, 25241761, 10935507, 11687964, 14640983, 24173284, 31804459, 7624134]
TP53BP1 (TP53-binding protein 1) activates TP53 [BioGRID, DIP, HINT, HPRD, IntAct, Lit-BM-17, SPIKE; PMID 12110597, 12351827, 14978302, 20307547, 11877378, 17805299, 19433796, 25579814, 25651062, 25837623, 8016121, 22653443, 26628370, 34591642, 14985081, 15364958, 15611139, 22084066, 26022179, 27546791, 16713569, 17634560]
VRK1 (Serine/threonine-protein kinase VRK1) activates TP53 [HINT, HPRD, HPRD-phos, IntAct, PhosphoPoint, PhosphoSite, REACH, RLIMS-P, SIGNOR, Sparser, Wang, iPTMnet, phosphoELM; PMID 10951572, 11883897, 15542844, 24492002, 29340707, 10747897, 11709713, 10606744, 10673501, 11551930, 12782311, 18286197, 18612383, 24126608, 24731990, 26412148, 26706601, 28927264, 29679095, 31527692, 32724356, 33076429]
BRCA1 (Breast cancer type 1 susceptibility protein) inhibits TP53 [ACSN, BioGRID, DIP, DOMINO, HINT, HPRD, SPIKE, Wang; PMID 11877377, 12024039, 12496474, 15459660, 19793801, 20029420, 21060331, 21337561, 14710355, 15571721, 16677609, 16969499, 19509300, 9482880, 9926942, 18501503, 26140185, 31073355, 9582019, 14978302, 16713569]
CDK7 (Cyclin-dependent kinase 7) activates TP53 [HINT, HPRD, PhosphoNetworks, PhosphoPoint, PhosphoSite, REACH, RLIMS-P, SIGNOR, dbPTM, iPTMnet, phosphoELM; PMID 32707033, 9315650, 9372954, 10348343, 10747897, 1088347, 10884347, 11483158, 11709713, 12064478, 1454855, 16083285, 16552184, 9571186, 11007451, 11585729, 17898864, 9620776, 20543986, 17591690]
EIF2AK2 (Interferon-induced, double-stranded RNA-activated protein kinase) activates TP53 [HPRD, HPRD-phos, Macrophage, PhosphoPoint, PhosphoSite, REACH, SIGNOR, SPIKE, Sparser, Wang, iPTMnet, phosphoELM; PMID 10348343, 10747897, 10884347, 19413330, 1088347, 16083285, 16552184, 9315650, 10082513, 9737981, 10935507, 17451862, 21994612, 24283650, 31163577, 32032660, 32813746, 33411764, 34216619, 16713569]
KAT2B (Histone acetyltransferase KAT2B) activates TP53 [ACSN, BioGRID, HINT, HPRD, Lit-BM-17, SPIKE, Wang; PMID 11804596, 12660246, 19407812, 19788416, 20589832, 10490106, 10891493, 12068014, 12501250, 14614455, 15965232, 16959611, 17189186, 19680552, 9744860, 9891054, 16537920, 16678111, 17977830, 17145710]
MAPK8 (Mitogen-activated protein kinase 8) activates TP53 [BEL-Large-Corpus, BioGRID, Cui2007, HINT, HPRD, HPRD-phos, InnateDB, KEGG, Lit-BM-17, NCI-PID, NetworKIN, PhosphoPoint, PhosphoSite, REACH, RLIMS-P, SIGNOR, SPIKE, Sparser, Wang, iPTMnet, phosphoELM; PMID 9732264, 12514174, 15538975, 15580310, 19651615, 9724739, 11283254, 9393873, 10706102, 11108663, 17570479, 18813780, 27147566, 10436023, 10581258, 11078726, 11896587, 12531896, 8995526, 16713569]
PLK3 (Serine/threonine-protein kinase PLK3) activates TP53 [Cui2007, HINT, HPRD, HPRD-phos, NCI-PID, PhosphoPoint, PhosphoSite, REACH, RLIMS-P, Reactome, SIGNOR, SPIKE, Sparser, Wang, iPTMnet, phosphoELM; PMID 11551930, 12242661, 10673501, 11709713, 12548019, 10801407, 11875057, 12111733, 15254178, 15489221, 11447225, 16481012, 16581545, 19607708, 20150912, 22852086, 23210979, 24395704, 33514736, 16713569]
HDAC1 (Histone deacetylase 1) inhibits TP53 [BioGRID, HINT, HPRD, HPRD-phos, IntAct, Lit-BM-17, SPIKE; PMID 16697957, 20633551, 10777477, 11099047, 16959611, 19303885, 20075864, 25241761, 35512704, 10521394, 11313951, 12426395, 14976551, 16107876, 17827154, 18765668, 19011633, 22266186, 17145710]
CDKN1A (Cyclin-dependent kinase inhibitor 1) activates TP53 [HINT, IntAct, KEGG, Lit-BM-17, REACH, RLIMS-P, SPIKE, Wang; PMID 15509808, 16990795, 18443131, 19042971, 21483755, 34591612, 34591642, 9121469, 16616141, 21900206, 25241761, 35512704, 11896572, 12897156, 17371838, 11965244, 12767922]
CSNK1D (Casein kinase I isoform delta) activates TP53 [HINT, HPRD, Lit-BM-17, NCI-PID, NetworKIN, PhosphoPoint, PhosphoSite, SIGNOR, SPIKE, Wang, iPTMnet, phosphoELM; PMID 16870621, 17101137, 10606744, 9349507, 10673501, 10747897, 10951572, 11551930, 11709713, 11883897, 17570479, 18246126, 25241761, 10930428, 19345189, 10734067, 16713569]
MAPK1 (Mitogen-activated protein kinase 1) activates TP53 [BioGRID, HINT, HPRD, HPRD-phos, InnateDB, KEGG, Lit-BM-17, PhosphoNetworks, PhosphoPoint, PhosphoSite, REACH, RLIMS-P, SIGNOR, Sparser, Wang, iPTMnet, phosphoELM; PMID 15867353, 10958792, 21675959, 11409876, 15116093, 12091386, 10446957, 10673501, 11551930, 11709713, 11875057, 14965474, 9765199, 21147777, 23443559, 25241761, 20840867]
SIRT1 (NAD-dependent protein deacetylase sirtuin-1) inhibits TP53 [ACSN, BioGRID, DIP, HINT, HPRD, HPRD-phos, IntAct, KEGG, REACH, SIGNOR, SPIKE, Wang; PMID 15989956, 19590512, 19960022, 35931247, 18235501, 18235502, 21245319, 11672523, 12006491, 15205477, 17964266, 18753379, 26134520, 26113041, 19047049, 25280219, 16713569]
CDK1 (Cyclin-dependent kinase 1) activates TP53 [BioGRID, DIP, ELM, HPRD, KEGG, NetworKIN, PhosphoPoint, PhosphoSite, REACH, RLIMS-P, SIGNOR, SPIKE, Sparser, iPTMnet, phosphoELM; PMID 11327730, 9467949, 2141171, 17570479, 7862459, 12767922, 1584757, 20661218, 20808790, 2156209, 24173284, 26029996, 30481564, 8357826, 8507490, 16713569]
MAPK3 (Mitogen-activated protein kinase 3) activates TP53 [HPRD, InnateDB, PhosphoPoint, PhosphoSite, REACH, SIGNOR, SPIKE, iPTMnet, phosphoELM; PMID 10958792, 10348343, 10747897, 11239457, 12393879, 17237827, 18523266, 24194938, 25767119, 28937686, 9467949, 9739174, 12955074, 20840867, 16713569]
PML (Protein PML) acts on TP53 [BioGRID, HINT, HPRD, IntAct, Lit-BM-17, REACH, SPIKE, Sparser, Wang; PMID 15375079, 11025664, 11080164, 12915590, 16007146, 20972456, 21057547, 11704853, 25241761, 14976551, 22869143, 15865933, 18246126, 28390900, 16713569]
PPP1R13L (RelA-associated inhibitor) inhibits (majority of sources) or activates TP53 [BioGRID, DIP, HINT, HPRD, IntAct, KEGG, NCI-PID, SPIKE, Wang; PMID 12524540, 18275817, 15558054, 17906639, 19246451, 21513714, 23623661, 31395738, 10581258, 11740489, 11780126, 16377624, 17349958, 21192816, 16713569]
RCHY1 (RING finger and CHY zinc finger domain-containing protein 1) inhibits TP53 [BioGRID, DIP, HINT, HPRD, IntAct, KEGG-MEDICUS, Lit-BM-17, SPIKE, Wang; PMID 27519799, 31630802, 19043414, 12654245, 17568776, 19483087, 20452352, 21084285, 21791603, 24367557, 25116336, 21988832, 19918835, 16713569]

Intercellular roles and location: intracellular, ligand
SIGNOR pathways: Acute Myeloid Leukemia; Cell cycle: G1/S phase transition; Cell cycle: G2/M phase transition; Colorectal Carcinoma; EBV infection; GPCR_CRC; Glycolysis and Gluconeogenesis; Luminal Breast Cancer; Malignant Melanoma; Mitochondrial Control of Apoptosis; Non-small-cell lung cancer (NSCLC); P38 Signaling; Pancreatic ductal adenocarcinoma (PDA); Pentose phosphate pathway; Prostate Cancer
NetPath pathways: Androgen receptor (AR); Epidermal growth factor receptor (EGFR); Ghrelin; Notch; Oncostatin-M (OSM); Transforming growth factor beta (TGF-beta) receptor; Tumor necrosis factor (TNF) alpha
SignaLink pathways: Notch; Receptor tyrosine kinase; TNF pathway